albaflavenone biosynthesis

Organisms with evidence: Streptomyces albidoflavus, Streptomyces avermitilis, Streptomyces coelicolor, Streptomyces coelicolor A3(2)
Source: MetaCyc
The source copy stores no step order; order and directions below are inferred from shared metabolites.

Steps:
1. (2E,6E)-farnesyl diphosphate => (+)-epi-isozizaene + diphosphate (EC 4.2.3.37; RXN-9349)
   enzyme: epi-isozizaene synthase [Streptomyces coelicolor], encoded by SCO5222; cofactors: Mg2+
2. (+)-epi-isozizaene + oxygen + 2 reduced ferredoxin [iron-sulfur] cluster + 2 H+ => (5S)-albaflavenol + H2O + 2 oxidized ferredoxin [iron-sulfur] cluster (EC 1.14.13.106; RXN-9350)
   enzyme: epi-isozizaene 5-monooxygenase [Streptomyces coelicolor], encoded by SCO5223
3. (5S)-albaflavenol + oxygen + 2 reduced ferredoxin [iron-sulfur] cluster + 2 H+ => albaflavenone + 2 H2O + 2 oxidized ferredoxin [iron-sulfur] cluster (EC 1.14.13.106; RXN-9352)
   enzyme: epi-isozizaene 5-monooxygenase [Streptomyces coelicolor], encoded by SCO5223
4. (+)-epi-isozizaene + oxygen + 2 reduced ferredoxin [iron-sulfur] cluster + 2 H+ => (5R)-albaflavenol + H2O + 2 oxidized ferredoxin [iron-sulfur] cluster (EC 1.14.13.106; RXN-9351)
   enzyme: epi-isozizaene 5-monooxygenase [Streptomyces coelicolor], encoded by SCO5223
   follows step 1
5. (5R)-albaflavenol + oxygen + 2 reduced ferredoxin [iron-sulfur] cluster + 2 H+ => albaflavenone + 2 H2O + 2 oxidized ferredoxin [iron-sulfur] cluster (EC 1.14.13.106; RXN-9353)
   enzyme: epi-isozizaene 5-monooxygenase [Streptomyces coelicolor], encoded by SCO5223

Genes (2): SCO5222, SCO5223

Identifier: PWY-5887
Pathway class: Antibiotic Biosynthesis
Expected taxonomic range: Actinobacteria
References: PMID 8195043, 16669656, 18234666

Summary:
General Background

The antibiotic albaflavenone was first isolated from a Streptomyces species from the species group Streptomyces albidoflavus, cluster 1. This compound had an earthy, camphor-like odor and was described as an α,β-unsaturated sesquiterpene ketone with a zizaene skeleton. It showed antimicrobial activity against Bacillus subtilis [PMID 8195043]. It biosynthetic pathway in Streptomyces coelicolor A3(2) has been determined [PMID 18234666, 16669656]. This pathway is also likely to occur in Streptomyces avermitilis based on the existence of a transcriptionally coupled, two-gene cluster in Streptomyces avermitilis encoding enzymes having 76% amino acid sequence identity with those of Streptomyces coelicolor. In addition, epi-isozizaene synthase activity was demonstrated for the corresponding Streptomyces avermitilis gene product (in [PMID 18234666]).

About This Pathway

In this pathway (2E,6E)-farnesyl diphosphate is cyclized in a Mg2+-dependent reaction to form the novel sesquiterpene metabolite (+)-epi-isozizaene [PMID 16669656, 18234666]. This is followed by a two-step allylic oxidation of (+)-epi-isozizaene to form the 5-keto derivative albaflavenone via an epimeric mixture of (5S)-albaflavenol and (5R)-albaflavenol intermediates. All four compounds were detected in extracts of Streptomyces coelicolor A3(2) by gas chromatography/mass spectrometry [PMID 18234666].

This two-step oxidation of an allylic methylene to a conjugated ketone by a single cytochrome P450 enzyme is less common than the three-step oxidation of methyl groups to carboxylic acids catalyzed by other single cytochrome P450 enzymes (in [PMID 18234666]).
